Relations of Homo sapiens ACSM1 in Comparative Toxicogenomics Database, through Pathway Commons

ACSM1 is affected by 17beta-hydroxy-5alpha-androstan-3-one [PMID 29581250]; S-(1,2-dichlorovinyl)-L-cysteine [PMID 35811015]; aflatoxin B1 [PMID 19770486, 27153756, 30157460]; benzo[a]pyrene [PMID 27901495, 32234424]; dicrotophos [PMID 28302478]; enzalutamide [PMID 29581250]; lead(0) [PMID 33194959]; valproic acid [PMID 29501571].